Curated chemical-gene interactions, Comparative Toxicogenomics Database
Organism: Homo sapiens

The compound results in increased expression of:
- PPARG (PMID 16647253)

Effects on cell and tissue processes:
- the compound results in increased apoptotic process, in U937 Cells (PMID 16647253)
- the compound results in decreased cell cycle, in U937 Cells (PMID 16647253)
- the compound results in decreased cell population proliferation, in U937 Cells (PMID 16647253)

Compound: 9-hydroxy-10,12-octadecadienoic acid (MeSH C024347)
